Reaction: CO2 + ACP + a (7Z,10Z,13Z,16Z,19Z)-3-oxodocosa-7,10,13,16,19-pentaenoyl-[acp] = EICOSAPENTAENOYL-ACP + Malonyl-acyl-carrierprotein-
Not balanced or not checked.

The same reaction in each source database:
- ModelSEED: Malonyl-acyl-carrierprotein- + EICOSAPENTAENOYL-ACP = CO2 + ACP + 3-OXO-EICOSAPENTAENOYL-ACP

Names: RXN-13007.c

Source identifiers: ModelSEED rxn23309
MetaNetX MNXR176555
